LMO7: innate immunity interactions
Curated in InnateDB. Organism: Homo sapiens.

- LMO7 physically interacts with EMD (physical interaction). affinity chromatography technology, epithelial cell, cervical cancer cell line, PMID 17620012; pull down, PMID 17067998
- RNF2 interacts with LMO7 (physical association). anti bait coimmunoprecipitation, epithelial cell, prostate gland, PMID 24457600; affinity chromatography technology, PMID 24457600